Oxaloacetate (Homo sapiens): relations recorded in Recon X
The pairs below are inferred automatically from reactions and complexes. Any citations are for those, not for the pair itself.

Oxaloacetate is produced from (S)-malate(2-) [PMID 9933076, 15565635, 17173541]; 2-oxoglutarate(2-) [PMID 2225456, 6930651]; D-aspartate(1-) [PMID 9820813, 12209855]; L-aspartate(1-) [PMID 2225456, 6930651]; citrate(3-) [PMID 2295639, 11741334]; coenzyme A(4-) [PMID 2295639]; hydrogencarbonate [PMID 6548474]; pyruvate [PMID 6548474].
Oxaloacetate is used to produce (S)-malate(2-) [PMID 9933076, 15565635, 17173541]; 2-methylcitrate(3-) [PMID 426765, 4507604]; 2-oxoglutarate(2-) [PMID 2225456, 6930651]; 4-hydroxy-2-oxoglutarate(2-) [PMID 12660328, 15849464]; L-aspartate(1-) [PMID 2225456, 6930651, 12660328, 15849464]; citrate(3-) [PMID 9933076, 11741334, 16006620]; coenzyme A(4-) [PMID 426765, 4507604, 9933076, 16006620]; phosphoenolpyruvate [PMID 8325643, 8645161, 17211624, 17888579, 17888580]; pyruvate.
Oxaloacetate reacts with L-glutamate(1-) [PMID 2225456, 6930651]; acetate [PMID 11741334]; acetyl-CoA(4-) [PMID 9933076, 16006620]; erythro-4-hydroxy-L-glutamate(1-) [PMID 12660328, 15849464]; propionyl-CoA(4-) [PMID 426765, 4507604].